MNXR150419: geraniol,reduced-flavoprotein:oxygen oxidoreductase (8-hydroxylating)

Reaction: (6E)-8-hydroxygeraniol (MNXM1107746) + Oxidized flavoprotein (MNXM729105) + H2O (WATER) = Reduced flavoprotein (MNXM728241) + O2 (MNXM735438) + (2E)-geraniol (MNXM740315)
Not balanced or not checked.
EC numbers: 1.14.13.152 (Transferred entry: 1.14.14.83)

The same reaction in each source database:
- ModelSEED rxn14390 (geraniol,reduced-flavoprotein:oxygen oxidoreductase (8-hydroxylating); R08785; geraniol,reduced-flavoprotein:oxygen oxidoreductase(8-hydroxylating)): O2 + Geraniol + Reduced flavoprotein = H2O + Oxidized flavoprotein + 8-Hydroxygeraniol
